Organism: Homo sapiens
Source: kinase.com, family

Members (7):
- GRK1, GRK2, GRK3, GRK4, GRK5, GRK6, GRK7

Category: GRK